Organism: Homo sapiens

Regulation collected from pathway and interaction resources:
1. PDCD1LG2 (Programmed cell death 1 ligand 2) acts on [this gene product] [CellTalkDB, LRdb; PMID 15207811, 25]
2. PRKN (E3 ubiquitin-protein ligase parkin) inhibits [this gene product] [DOMINO, Lit-BM-17, SPIKE, Wang; PMID 19146857]
3. Signalling regulators without a cited paper, each activates [this gene product]: BTK, CDK4 [Wang]
4. BCL6 (B-cell lymphoma 6 protein) represses transcription of [this gene product] [ExTRI, TRRUST, DoRothEA confidence D; PMID 11854457, 17468402, 19405121, 20605493]
5. hsa-miR-129* targets the mRNA of [this gene product] [miRTarBase; PMID 25111461]
6. Binding partners, no direction known: HCFC1 [HPRD, Lit-BM-17; PMID 12149646]; NAA38 [HPRD, SPIKE; PMID 15231747, 17145710]; NCOR1 [HPRD, SPIKE; PMID 12149646, 16713569]; NFKBIB [CancerCellMap, HPRD, NetPath, SPIKE, Wang; PMID 14743216, 17145710]

Intercellular roles and location: intracellular
NetPath pathways: Tumor necrosis factor (TNF) alpha

Target: PDCD2
Identifier: Q16342
Protein name: uS5 assembly chaperone PDCD2